4-carboxybenzaldehyde (cpd22107) in ModelSEED biochemistry

formula C8H5O3, charge -1, mass 150.0; SMILES O=Cc1ccc(C(=O)[O-])cc1; InChIKey GOUHYARYYWKXHS-UHFFFAOYSA-M

MetaCyc 4-CARBOXYBENZALDEHYDE

Formed in:
- NAD + 4-carboxybenzyl alcohol <=> NADH + H+ + 4-carboxybenzaldehyde (rxn19325, EC 1.1.1.-, 1.1.1.M5)
Consumed in:
- H2O + NAD + 4-carboxybenzaldehyde => NADH + 2 H+ + Terephthalate (rxn19342, EC 1.2.1.-)